Pathway figure: Apolipoprotein A1 in PPAR Signaling Pathway for Nonalcoholic Fatty Liver Disease
Paper: Role of Apolipoprotein A1 in PPAR Signaling Pathway for Nonalcoholic Fatty Liver Disease. Changxi Chen, et al. PPAR Res. 2022;2022:4709300. PMC8886744, F2
Text mining of the figure suggests these Homo sapiens genes: APOE, IL17A, TLR4, FAS, TNF, CCL2

Caption: Molecule pathways that decode the APOA1-NAFLD relationship. (a) The APOA1-driven genetic pathway. (b) The APOA1-driven small molecular pathway.
